StAR-related lipid transfer protein 10
KEGG ortholog K24142
Symbol: STARD10

Genes in model organisms:
  Homo sapiens (human): STARD10
  Caenorhabditis elegans (nematode): T28D6.7
  Rattus norvegicus (rat): Stard10
